# PBX2 (PBX homeobox 2)

Organism: Homo sapiens
Source: CollecTRI2
Regulator class: DNA-binding transcription factor
Content: signed links from curated resources and from text mining of abstracts (ExTRI2); counts in brackets are statements of an increase or a decrease

Activated targets (11):
- BCL2 (BCL2 apoptosis regulator): ExTRI2; PMID 20126986
- CCL2 (C-C motif chemokine ligand 2): ExTRI2, CytReg (2 up, 0 down); PMID 21760952, 18480829
- EMX2 (empty spiracles homeobox 2): ExTRI2, TRRUST, SIGNOR (3 up, 0 down); PMID 15494461, 18973687
- EPHA8 (EPH receptor A8): ExTRI2; PMID 17178831
- HOXA7 (homeobox A7): ExTRI2 (2 up, 0 down); PMID 12054735
- MMP7 (matrix metallopeptidase 7): ExTRI2 (4 up, 0 down); PMID 20150185, 20637111
- MYB (MYB proto-oncogene, transcription factor): ExTRI2; PMID 22829978
- PAX6 (paired box 6): ExTRI2; PMID 17049510
- PF4 (platelet factor 4): TRRUST; PMID 12609849
- SNAI1 (snail family transcriptional repressor 1): ExTRI2; PMID 20637111
- VCP (valosin containing protein): ExTRI2, TRRUST, GOA (2 up, 0 down); PMID 19356220

Repressed targets (7):
- FGF8 (fibroblast growth factor 8): SIGNOR (0 up, 6 down); PMID 10026229
- FOS (Fos proto-oncogene, AP-1 transcription factor subunit): ExTRI2; PMID 23400877
- TNF (tumor necrosis factor): ExTRI2; PMID 38052155
- ACHE (acetylcholinesterase (Yt blood group)): ExTRI2; PMID 38052155
- UGT2B17 (UDP glucuronosyltransferase family 2 member B17): ExTRI2, HTRI, TRRUST, NTNU Curated, DoRothEA_A (0 up, 2 down); PMID 12065766
- NOS2 (nitric oxide synthase 2): ExTRI2; PMID 38052155
- PTGS2 (prostaglandin-endoperoxide synthase 2): ExTRI2; PMID 38052155

Targets with no sign in the literature, given a positive sign by the database's default rules (7):
- ALDH1A2 (aldehyde dehydrogenase 1 family member A2): ExTRI2; PMID 21497760
- TIMP3 (TIMP metallopeptidase inhibitor 3): ExTRI2; PMID 36499314
- PAX1 (paired box 1): ExTRI2; PMID 18691704
- MEIS1 (Meis homeobox 1): TRRUST; PMID 24617557
- PAX9 (paired box 9): ExTRI2; PMID 18691704
- SHH (sonic hedgehog signaling molecule): ExTRI2; PMID 16672333
- FMO3 (flavin containing dimethylaniline monoxygenase 3): ExTRI2, TRRUST, GEREDB; PMID 17786630
